hypothetical protein (PA2770)

Organism: Pseudomonas aeruginosa PAO1
Location: Cytoplasmic
General function: biosynthetic process
Specific function: catalytic activity

Gene Ontology:
Function: catalytic activity
Process: biosynthetic process